IolR2 regulon
Corynebacterium glutamicum ATCC 13032, RegPrecise 3

Biological process: Inositol utilization
Regulator family: LacI
Regulator locus tag: cg0210
Regulog: IolR2 - Corynebacteriaceae
Regulator type: Transcription factor
Regulation mode: repressor
Size: 3 genes in 2 operons
Method: comparative genomics reconstruction; positions are relative to the first gene's start codon

Regulated operons:
Operon iolR2
  Site: CAATTGGAGCGCTCCAACAC at -73 (score 6.3)
  iolR2 (cg0210): Transcriptional regulator for inositol utilization, LacI family
Operon iolG2-iolE2
  Site: GTGTTGGAGCGCTCCAATTG at -86 (score 6.3)
  iolG2 (cg0211): Inositol 2-dehydrogenase (EC 1.1.1.18 )
  iolE2 (cg0212): Inosose dehydratase (EC 4.2.1.44)
